Data on one enzyme class from the literature (BRENDA)

Reaction and mechanism:
- O-acetyl-L-serine + thiosulfate = S-sulfo-L-cysteine + acetate (ping pong bi bi kinetic mechanism); Salmonella enterica subsp. enterica serovar Typhimurium [Ono 2017]

Natural substrates and products:
- O-acetyl-L-serine + selenide -> L-selenocysteine + acetate (low activity); Salmonella enterica subsp. enterica serovar Typhimurium, Salmonella enterica subsp. enterica serovar Typhimurium SGSC1412, Salmonella enterica subsp. enterica serovar Typhimurium ATCC 700720 [Ono 2017]
- O-acetyl-L-serine + sulfide -> L-cysteine + acetate; Salmonella enterica subsp. enterica serovar Typhimurium, Salmonella enterica subsp. enterica serovar Typhimurium SGSC1412, Salmonella enterica subsp. enterica serovar Typhimurium ATCC 700720 [Ono 2017]
- O-acetyl-L-serine + sulfite -> L-cysteine sulfonate + acetate; Salmonella enterica subsp. enterica serovar Typhimurium [Ono 2017]
- O-acetyl-L-serine + thiosulfate -> S-sulfo-L-cysteine + acetate; Mycobacterium tuberculosis, Salmonella enterica subsp. enterica serovar Typhimurium, Salmonella enterica subsp. enterica serovar Typhimurium LT-2, Arabidopsis thaliana, Salmonella enterica subsp. enterica serovar Typhimurium SGSC1412, Salmonella enterica subsp. enterica serovar Typhimurium ATCC 700720 [Brunner 2017, Nakamura 1983, Nakamura 1984, Bermudez 2010, Bermudez 2012, Gotor 2013, Ono 2017]

Substrates and products:
- development of a rapid and efficient method of synthesis of L-cysteine derivatives containing isotopic sulfur atoms and application of this method to a reactive sulfur metabolome of N-acetyl-L-cysteine (NAC) in HeLa cells. CysM catalyzes reaction with multiple substrates by a ping pong bi bi kinetic mechanism; Salmonella enterica subsp. enterica serovar Typhimurium, Salmonella enterica subsp. enterica serovar Typhimurium SGSC1412, Salmonella enterica subsp. enterica serovar Typhimurium ATCC 700720 [Ono 2017]
- no activity with O-phosphoserine, O-succinylhomoserine, and L-serine; Salmonella enterica subsp. enterica serovar Typhimurium, Salmonella enterica subsp. enterica serovar Typhimurium LT-2 [Nakamura 1984]
- the enzyme lacks O-acetylserine(thiol)lyase activity; Arabidopsis thaliana [Bermudez 2010]
- azaserine + Na2S -> ?; Salmonella enterica subsp. enterica serovar Typhimurium, Salmonella enterica subsp. enterica serovar Typhimurium LT-2 [Nakamura 1984]
- azaserine + thiosulfate -> ?; Salmonella enterica subsp. enterica serovar Typhimurium, Salmonella enterica subsp. enterica serovar Typhimurium LT-2 [Nakamura 1984]
- O-acetyl-L-serine + Na2S -> ?; Salmonella enterica subsp. enterica serovar Typhimurium, Salmonella enterica subsp. enterica serovar Typhimurium LT-2 [Nakamura 1984]
- O-acetyl-L-serine + selenide -> L-selenocysteine + acetate; Salmonella enterica subsp. enterica serovar Typhimurium, Salmonella enterica subsp. enterica serovar Typhimurium SGSC1412, Salmonella enterica subsp. enterica serovar Typhimurium ATCC 700720 [Ono 2017]
- O-acetyl-L-serine + sulfide -> 2-amino-3-sulfanylpropanoic acid + acetate (the activity of the enzyme with O-acetylserine plus sulfide is about 1.5 of that with O-acetylserine plus thiosulfate); Rhodocyclus tenuis, Rhodocyclus tenuis BN230 [Hensel 1983]
- O-acetyl-L-serine + thiosulfate -> S-sulfo-L-cysteine + acetate (the activity of the enzyme with O-acetylserine plus sulfide is about 1.5 of that with O-acetylserine plus thiosulfate); Rhodocyclus tenuis, Rhodocyclus tenuis BN230 [Hensel 1983]

Cofactors:
- pyridoxal 5'-phosphate; Mycobacterium tuberculosis, Salmonella enterica subsp. enterica serovar Typhimurium [Brunner 2017, Nakamura 1984]

Inhibitors (-):
- methionine, glutathione, homocysteine, and acetate have no influences on the enzyme activity; Rhodocyclus tenuis [Hensel 1983]
- not inhibited by L-methionine; Salmonella enterica subsp. enterica serovar Typhimurium [Nakamura 1984]
- 1-(3,4-dichlorophenyl)-3-[3-(1H-tetrazol-5-yl)phenyl]urea (weak inhibitor); Mycobacterium tuberculosis [Brunner 2017]
- 2-[[(2,5-dimethoxyphenyl)carbamoyl]amino]benzoic acid (weak inhibitor); Mycobacterium tuberculosis [Brunner 2017]
- 3-[[(3',4'-dichlorobiphenyl-3-yl)sulfonyl]amino]benzoic acid (weak inhibitor); Mycobacterium tuberculosis [Brunner 2017]
- 3-[[(3,4-dichlorophenyl)carbamoyl]amino]benzoic acid; Mycobacterium tuberculosis [Brunner 2017]
- 3-[[(3-benzylphenyl)carbamoyl]amino]benzoic acid; Mycobacterium tuberculosis [Brunner 2017]
- 3-[[(4-bromophenyl)carbamoyl]amino]benzoic acid; Mycobacterium tuberculosis [Brunner 2017]
- 3-[[(4-chlorophenyl)carbamoyl]amino]benzoic acid; Mycobacterium tuberculosis [Brunner 2017]
- 3-[[(4-methylphenyl)carbamoyl]amino]benzoic acid; Mycobacterium tuberculosis [Brunner 2017]
- 4-[[(3-benzylphenyl)carbamoyl]amino]-2-hydroxybenzoic acid; Mycobacterium tuberculosis [Brunner 2017]
- 4-[[(4-bromophenyl)carbamoyl]amino]-2-hydroxybenzoic acid (weak inhibitor); Mycobacterium tuberculosis [Brunner 2017]
- 5-[[(3,4-dichlorophenyl)carbamoyl]amino]-2-hydroxybenzoic acid (weak inhibitor); Mycobacterium tuberculosis [Brunner 2017]
- 5-[[(3-benzylphenyl)carbamoyl]amino]-2-hydroxybenzoic acid; Mycobacterium tuberculosis [Brunner 2017]
- D-cycloserine (18% residual activity at 5 mM); Salmonella enterica subsp. enterica serovar Typhimurium [Nakamura 1984]
- hydroxylamin (3% residual activity at 10 mM); Salmonella enterica subsp. enterica serovar Typhimurium [Nakamura 1984]
- S-sulfocysteine (74% residual activity at 5 mM); Salmonella enterica subsp. enterica serovar Typhimurium [Nakamura 1984]
- Semicarbazide (40% residual activity at 1 mM); Salmonella enterica subsp. enterica serovar Typhimurium [Nakamura 1984]
- Sulfide; Rhodocyclus tenuis [Hensel 1983]

KM:
- 0.6 mM for Sulfide (pH and temperature not specified in the publication); Rhodocyclus tenuis [Hensel 1983]
- 1.9 mM for thiosulfate (pH and temperature not specified in the publication); Rhodocyclus tenuis [Hensel 1983]
- 2.7 mM for thiosulfate (at pH 7.6, temperature not specified in the publication); Salmonella enterica subsp. enterica serovar Typhimurium [Nakamura 1984]
- 50 mM for O-acetyl-L-serine (with sulfide as cosubstrate, pH and temperature not specified in the publication); Rhodocyclus tenuis [Hensel 1983]
- 9 mM for O-acetyl-L-serine (at pH 7.6, temperature not specified in the publication); Salmonella enterica subsp. enterica serovar Typhimurium [Nakamura 1984]
- 9 mM for O-acetyl-L-serine (with thiosulfate as cosubstrate, pH and temperature not specified in the publication); Rhodocyclus tenuis [Hensel 1983]

Specific activity:
- 0.13 µmol/min/mg (crude extract, at pH 7.6, temperature not specified in the publication); Salmonella enterica subsp. enterica serovar Typhimurium [Nakamura 1984]
- 276.6 µmol/min/mg (after 2212fold purification, at pH 7.6, temperature not specified in the publication); Salmonella enterica subsp. enterica serovar Typhimurium [Nakamura 1984]

Function:
- malfunction (the lack of enzyme in the thylakoid lumen greatly affects the stability of many lumenal proteins); Arabidopsis thaliana [Bermudez 2012]
- physiological function (the enzyme functions as a protein sensor to detect the accumulation of thiosulfate as a result of the inadequate detoxification of reactive oxygen species generated under conditions of excess light to produce the S-sulfocysteine molecule that triggers protection mechanisms of the photosynthetic apparatus); Arabidopsis thaliana [Gotor 2013]
- physiological function (the enzyme plays important role in chloroplast function and is essential for light-dependent redox regulation within the chloroplast); Arabidopsis thaliana [Bermudez 2010]

Localisation:
- chloroplast; Arabidopsis thaliana, Oryza sativa [Bermudez 2010, Wang 2019]
- plastid; Arabidopsis thaliana [Bermudez 2010]
- thylakoid (thylakoid lumen); Arabidopsis thaliana [Bermudez 2012, Gotor 2013]

Source tissue:
- leaf; Arabidopsis thaliana [Bermudez 2010, Bermudez 2012]
- seedling; Oryza sativa [Wang 2019]

Subunits:
- x * 46000, SDS-PAGE; Rhodocyclus tenuis [Hensel 1983]
- x * 55000, SDS-PAGE; Salmonella enterica subsp. enterica serovar Typhimurium [Nakamura 1984]

pH optimum:
- 7.2; Salmonella enterica subsp. enterica serovar Typhimurium [Nakamura 1984]
- 7.5; Rhodocyclus tenuis [Hensel 1983]
- 7.6 (assay at); Salmonella enterica subsp. enterica serovar Typhimurium [Ono 2017]

Temperature optimum:
- 37 °C (assay at); Salmonella enterica subsp. enterica serovar Typhimurium [Ono 2017]

Thermal stability:
- 65-77 °C (the enzyme is inactivated by the treatment around 65 to 67.5°C, and practically complete inactivation is observed at 77.5°C); Salmonella enterica subsp. enterica serovar Typhimurium [Nakamura 1984]

Cloning:
- gene cysM, recombinant expression of His-tagged enzyme in Escherichia coli; Salmonella enterica subsp. enterica serovar Typhimurium [Ono 2017]

Purification:
- ammonium sulfate precipitation, DE52 column chromatography, hydroxyapatite column chromatography, and Sephadex G 100 gel filtration; Rhodocyclus tenuis [Hensel 1983]
- ammonium sulfate precipitation, DEAE-cellulose DE-32 column chromatography, DEAE-Sepharose CL-6B column chromatography, DEAE-cellulose DE-53 column chromatography, hydroxylapatite column chromatography, and Sephacryl S-200 gel filtration; Salmonella enterica subsp. enterica serovar Typhimurium [Nakamura 1984]
- Ni-NTA column chromatography; Arabidopsis thaliana [Bermudez 2010]
- recombinant His-tagged enzyme from Escherichia coli by nickel affinity chromatography; Salmonella enterica subsp. enterica serovar Typhimurium [Ono 2017]

Enzyme: EC 2.5.1.144: S-sulfo-L-cysteine synthase (O-acetyl-L-serine-dependent).
Synonyms: CS26, CysM, cysteine synthase B, GRA78, O-acetylserine(thiol)lyase, S-sulfocysteine synthase, SSC synthase, SSCS, SSCSSSCS
BRENDA pathways: cysteine metabolism
KEGG pathways: Biosynthesis of secondary metabolites; Cysteine and methionine metabolism; Microbial metabolism in diverse environments; Sulfur metabolism
MetaCyc pathways: L-cysteine biosynthesis I; L-cysteine biosynthesis VII (from S-sulfo-L-cysteine); seleno-amino acid biosynthesis (plants)
Protein:
- Rhodocyclus tenuis, Rhodocyclus tenuis BN230, Mycobacterium tuberculosis, Arabidopsis thaliana, Oryza sativa [Hensel 1983, Brunner 2017, Bermudez 2010, Gotor 2013, Wang 2019]
- ecotype Columbia; Arabidopsis thaliana [Bermudez 2012]
- cysM (P29848); Salmonella enterica subsp. enterica serovar Typhimurium, Salmonella enterica subsp. enterica serovar Typhimurium LT-2, Salmonella enterica subsp. enterica serovar Typhimurium ATCC 700720, Salmonella enterica subsp. enterica serovar Typhimurium SGSC1412 [Nakamura 1983, Nakamura 1984, Ono 2017]
Names used:
- CS26; Arabidopsis thaliana [Bermudez 2010, Bermudez 2012, Gotor 2013]
- CysM; Mycobacterium tuberculosis, Salmonella enterica subsp. enterica serovar Typhimurium [Brunner 2017, Nakamura 1983, Ono 2017]
- cysteine synthase B; Salmonella enterica subsp. enterica serovar Typhimurium [Nakamura 1983, Nakamura 1984]
- cysteine synthase B (UniProt); Salmonella enterica subsp. enterica serovar Typhimurium [Ono 2017]
- GRA78; Oryza sativa [Wang 2019]
- O-acetylserine(thiol)lyase; Oryza sativa [Wang 2019]
- S-sulfocysteine synthase; Rhodocyclus tenuis, Arabidopsis thaliana, Oryza sativa [Hensel 1983, Bermudez 2010, Bermudez 2012, Gotor 2013, Wang 2019]
- SSC synthase; Rhodocyclus tenuis [Hensel 1983]
- SSCS; Arabidopsis thaliana [Bermudez 2012]
- SSCSSSCS; Arabidopsis thaliana [Bermudez 2010]

References:
[Hensel 1983] Hensel, G.; Trueper, H. O-Acetylserine sulfhydrylase and S-sulfocysteine synthase activities of Rhodospirillum tenue (1983), Arch. Microbiol., 134, 227-232 .
[Brunner 2017] Brunner, K.; Steiner, E.M.; Reshma, R.S.; Sriram, D.; Schnell, R.; Schneider, G. Profiling of in vitro activities of urea-based inhibitors against cysteine synthases from Mycobacterium tuberculosis (2017), Bioorg. Med. Chem. Lett., 27, 4582-4587 .
[Nakamura 1983] Nakamura, T.; Kon, Y.; Iwahashi, H.; Eguchi, Y. Evidence that thiosulfate assimilation by Salmonella typhimurium is catalyzed by cysteine synthase B (1983), J. Bacteriol., 156, 656-662 .
[Nakamura 1984] Nakamura, T.; Iwahashi, H.; Eguchi, Y. Enzymatic proof for the identity of the S-sulfocysteine synthase and cysteine synthase B of Salmonella typhimurium (1984), J. Bacteriol., 158, 1122-1127 .
[Bermudez 2010] Bermudez, M.; Paez-Ochoa, M.; Gotor, C.; Romero, L. Arabidopsis S-sulfocysteine synthase activity is essential for chloroplast function and long-day light-dependent redox control (2010), Plant Cell, 22, 403-416 .
[Bermudez 2012] Bermudez, M.; Galmes, J.; Moreno, I.; Mullineaux, P.; Gotor, C.; Romero, L. Photosynthetic adaptation to length of day is dependent on S-sulfocysteine synthase activity in the thylakoid (2012), Plant Physiol., 160, 274-288 .
[Gotor 2013] Gotor, C.; Romero, L. S-sulfocysteine synthase function in sensing chloroplast redox status (2013), Plant Signal. Behav., 8, e23313 .
[Wang 2019] Wang, Y.; Zhong, P.; Zhang, X.; Liu, J.; Zhang, C.; Yang, X.; Wan, C.; Liu, C.; Zhou, H.; Yang, B.; Sun, C.; Deng, X.; Wang, P. GRA78 encoding a putative S-sulfocysteine synthase is involved in chloroplast development at the early seedling stage of rice (2019), Plant Sci., 280, 321-329 .
[Ono 2017] Ono, K.; Jung, M.; Zhang, T.; Tsutsuki, H.; Sezaki, H.; Ihara, H.; Wei, F.; Tomizawa, K.; Akaike, T.; Sawa, T. Synthesis of L-cysteine derivatives containing stable sulfur isotopes and application of this synthesis to reactive sulfur metabolome (2017), Free Radic. Biol. Med., 106, 69-79 .